# disintegrin and metalloproteinase domain-containing protein 30
KEGG ortholog K08615
Symbol: ADAM30
EC: 3.4.24.-

Functional classification:
  KEGG Orthology (KO) > Brite Hierarchies > Protein families: metabolism > Peptidases and inhibitors
  Peptidases and inhibitors > Metallo peptidases > Family M12: astacin/adamalysin family

Genes in model organisms:
  Homo sapiens (human): ADAM30
  Mus musculus (house mouse): Adam30
  Rattus norvegicus (rat): Adam30

References:
  Klein T and Bischoff R. Active metalloproteases of the A Disintegrin and Metalloprotease (ADAM) family: biological function and structure. J Proteome Res 10:17-33 (2011) doi:10.1021/pr100556z
  Cerretti DP et al. Isolation of two novel metalloproteinase-disintegrin (ADAM) cDNAs that show testis-specific gene expression. Biochem Biophys Res Commun 263:810-5 (1999) doi:10.1006/bbrc.1999.1322
